# hsa-miR-8066

Organism: Mus musculus
Source: miRTarBase
Content: experimentally tested microRNA to target interactions; genes are those of the organism named

Weak evidence from HITS-CLIP聽, PMID 24038734 (1):
Serpine1
